MIBiG BGC0002580: lactococcin MN

Organism: Lactococcus cremoris (NCBI taxon 1359)
Biosynthetic class: ribosomal, RiPP
Locus: MN231270.1, positions 1-1782. Evidence linking the locus to the compound: Enzymatic assays
Annotation: completeness unknown, quality questionable.

Compounds
lactococcin MN

Genes, in cluster order
lcnD (QIC51114.1; 94 aa, + strand): LcnD
lcnM (QIC51115.1; 69 aa, + strand): lactococcin M. predicted role: biosynthetic; domains Bacteriocin_IIc
lcnN (QIC51116.1; 77 aa, + strand): lactococcin N
lciM (QIC51117.1; 154 aa, + strand): LciM

References: PMID 1901707